Organism: Bifidobacterium animalis subsp. lactis AD011
Source: RegPrecise 3
Regulator type: RNA regulatory element
Size: 10 genes in 5 operons
Method: comparative genomics reconstruction; positions are relative to the first gene's start codon

Regulated operons:
Operon thiM-thiED-COG0011
  Element: ACACATGTCAGGGGA... at -88 (score 45.9)
  thiM (BLA_0814): Hydroxyethylthiazole kinase (EC 2.7.1.50)
  thiED (BLA_0815): Thiamin-phosphate pyrophosphorylase (EC 2.5.1.3) / Phosphomethylpyrimidine kinase (EC 2.7.4.7)
  COG0011 (BLA_0816): Thiamin/hydroxymethyl pyrimidine-binding protein-like, putative
Operon thiP-thiB-thiQ
  Element: GAACAGCGACACGGG... at -126 (score 50.7)
  thiP (BLA_1029): Thiamin ABC transporter, permease protein
  thiB (BLA_1028): Thiamin ABC transporter, substrate-binding component
  thiQ (BLA_1027): Thiamin ABC transporter, ATPase component
Operon tenA
  Element: CGAAGATGCGGGGGG... at -89 (score 55.7)
  tenA (BLA_1213): Thiaminase II (EC 3.5.99.2)
Operon ykoE-ykoD
  Element: GGCATCGACACGGGA... at -146 (score 52.8)
  ykoE (BLA_1236): Substrate-specific component YkoE of thiamin-regulated ECF transporter for HydroxyMethylPyrimidine
  ykoD (BLA_1237): Duplicated ATPase component YkoD of energizing module of thiamin-regulated ECF transporter for HydroxyMethylPyrimidine
Operon ykoE
  Element: TCGATGTAGACACGG... at -134 (score 57.8)
  ykoE (BLA_1225): Substrate-specific component YkoE of thiamin-regulated ECF transporter for HydroxyMethylPyrimidine

Regulon: TPP regulon
Biological process: Thiamine biosynthesis
Effector: Thiamine pyrophosphate
Regulator family: RF00059
Regulog: TPP - Bifidobacteriaceae
